Organism: Bacillus cereus (strain Q1)

Member: Acyl carrier protein, gene acpP (BCQ_3635), UniProt B9IVD9
  Location: Cytoplasm
  Function: Carrier of the growing fatty acid chain in fatty acid biosynthesis.
  Evidence for the pathway: by sequence model

Pathway: fatty acid biosynthesis (lipid metabolism) in Bacillus cereus (strain Q1).
